Subunit: ITSN2
Organism: Homo sapiens

Complexes listed under this subunit:
1. ITSN2 x2 [PDB; PDB:4iio]